PTF1A
Organism: Homo sapiens
Identifier: Q7RTS3
Protein name: Pancreas transcription factor 1 subunit alpha

Regulation collected from pathway and interaction resources:
FOXN4 (Forkhead box protein N4) induces transcription of PTF1A [SIGNOR; PMID 17075007]

Intercellular roles and location: intracellular